Revolutionary Cancer Therapy for Personalization and Improved Efficacy: Strategies to Overcome Resistance to Immune Checkpoint Inhibitor Therapy
Revolutionary Cancer Therapy for Personalization and Improved Efficacy: Strategies to Overcome Resistance to Immune Checkpoint Inhibitor Therapy. Saud Almawash, et al. Cancers (Basel). 2025 Mar;17(5). PMC11899125, F7

(A,B). Monoclonal antibodies (mAbs) have become powerful tools in cancer treatment. Notably, immune checkpoint inhibitors (ICIs) like anti-PD-L1 and anti-PD-1 mAbs have shown significant effectiveness against multiple cancers through TCRs and MHC class I. Tumor cells often resist immune checkpoint inhibitors (ICIs) due to high mutation rates in MHC class I and JAK1/2, which impair immune recognition. (C). Positive responses to immune checkpoint inhibitors (ICIs) are linked to increased levels of specific T lymphocyte subsets, like memory T cells. However, prolonged exposure to tumor antigens and an immunosuppressive tumor microenvironment (TME) can lead to T-cell exhaustion. Despite this, immunotherapy has been shown to trigger lasting immune responses, which can continue even after treatment ends, leading to extended antitumor effects and improved overall survival. The process of immunoediting, driven by the pressure exerted through PD-1/PD-L1 blockade, usually favors the survival of tumor cells with a heightened capacity to evade the antitumor immune response. As therapy progresses, compensatory inhibitory signaling pathways are activated, making it challenging for the PD-1/PD-L1 and CTLA-4 blockade to effectively re-energize CD8+ T cells. If tumor-specific T cells fail to transition into memory T cells, the treatment response is sustained, potentially leading to disease recurrence or acquired resistance following discontinuation of therapy. Abbreviations: CTL-4, T-lymphocyte-associated antigen 4; IFN-γ, interferon-gamma; JAK, Janus kinase; MHC, major histocompatibility complex; TCR, T-cell receptor; TIM-3, T-cell immunoglobulin and mucin-domain 3; β2M, beta-2 microglobulin; ICs, immune checkpoints

Text mining of the figure suggests these Homo sapiens genes: CD274, JAK1, JAK2, JAK3, TYK2, IFNAR2, CTLA4, TPI1, ARHGEF5, TIMELESS, HAVCR1, PDCD1, RPL17, SNCA, SPATA2, HLA-C, B2M, TRBV20OR9-2, TRA, TRB, TRD, TRG, RORC
